Organism: Homo sapiens

## Subunits
UDP-N-acetylglucosamine--peptide N-acetylglucosaminyltransferase 110 kDa subunit (OGT, UniProt O15294), EC 2.4.1.255. Catalyzes the transfer of a single N-acetylglucosamine from UDP-GlcNAc to a serine or threonine residue in cytoplasmic and nuclear proteins resulting in their modification with a beta-linked N-acetylglucosamine (O-GlcNAc). Glycosylates a large and diverse number of proteins including histone H2B, AKT1, PFKL, MLL5, MAPT/TAU and HCFC1. Can regulate their cellular processes via cross-talk between glycosylation and phosphorylation or by affecting proteolytic processing. Involved in insulin resistance in muscle and adipocyte cells via glycosylating insulin signaling components and inhibiting the 'Thr-308' phosphorylation of AKT1, enhancing IRS1 phosphorylation and attenuating insulin signaling. Involved in glycolysis regulation by mediating glycosylation of 6-phosphofructokinase PFKL, inhibiting its activity. Component of a THAP1/THAP3-HCFC1-OGT complex that is required for the regulation of the transcriptional activity of RRM1. As part of the NSL complex it may be involved in acetylation of nucleosomal histone H4 on several lysine residues. Isoform 2, the mitochondrial isoform (mOGT), is cytotoxic and triggers apoptosis in several cell types including INS1, an insulinoma cell line.
Trafficking kinesin-binding protein 1 (TRAK1, UniProt Q9UPV9). Involved in the regulation of endosome-to-lysosome trafficking, including endocytic trafficking of EGF-EGFR complexes and GABA-A receptors.
Trafficking kinesin-binding protein 2 (TRAK2, UniProt O60296). May regulate endosome-to-lysosome trafficking of membrane cargo, including EGFR.

Enzyme or complex: OGT-TRAK1-TRAK2 complex